ERK cascade ( FGF signaling pathway )

Organism: Caenorhabditis elegans
Source: INOH (Pathway Commons 12) MI0024187

PMID: 11746231, 18050474

Steps in order:

Step 1. Phosphorylation
MEK-2 -> MEK-2_p {phosphorylated}
Location: cytosol
Enzyme or catalyst: LIN-45_act [plasma membrane (extrinsic to internal side of plasma membrane)]
PMID: 18050474
Followed by: step 2

Step 2. Phosphorylation
MPK-1 -> MPK-1_p {phosphorylated}
Location: cytosol
Enzyme or catalyst: MEK-2_p {phosphorylated}
PMID: 18050474
Followed by: step 3

Step 3. Translocation
MPK-1_p {phosphorylated} [cytosol] -> MPK-1_p {phosphorylated} [nucleus]
PMID: 18050474

Members (3): lin-45, mek-2, mpk-1